Receptor: HTR5BP
Organism: Homo sapiens

Ligands in cell-cell communication lists:
1. DDC (Aromatic-L-amino-acid decarboxylase): listed by Pavlicev 2017